KCNA6: pathway-derived functional interactions
Reactome functional interaction network. Organism: Homo sapiens.

KCNA6 is functionally linked, without direction, to [same complex] KCNAB1, KCNAB2, KCNAB3.